Reaction class: N2a-N3a:O3a+*-*+N3a:*-*
KEGG reaction class RC03008 (atom-type changes at the reaction centre, the different atoms and the matched atoms)

## Substrate-product pairs
  Nitric oxide / Nitrogen

## Reactions
  2 Nitric oxide <=> Nitrogen + Oxygen (R09996)

## Pathways
  Nitrogen metabolism (rn00910)
  Metabolic pathways (rn01100)
  Microbial metabolism in diverse environments (rn01120)

## Orthologs
  nitric oxide dismutase (K27148)
